8-hydroxyeicosatetraenoic acid
Homo sapiens, Comparative Toxicogenomics Database, MeSH C047628

8-hydroxyeicosatetraenoic acid binds to protein:
- PPARA (PMID 10403814)

Interactions in context:
- 8-hydroxyeicosatetraenoic acid binds to and results in increased activity of PPARA protein (PMID 11139385)
